UDP-alpha-D-glucuronate biosynthesis in Drosophila melanogaster (Fruit fly)

Class: Nucleotide-sugar biosynthesis

Sub-pathway: UDP-alpha-D-glucuronate from UDP-alpha-D-glucose
Step 1 of 1: UDP-glucose 6-dehydrogenase, gene sgl, UniProt O02373, EC 1.1.1.22
  UDP-alpha-D-glucose + 2 NAD(+) + H2O = UDP-alpha-D-glucuronate + 2 NADH + 3 H(+) [RHEA:23596] PMID:9217004
  Evidence for the pathway: experimental (PMID:9217004)
